Regulated operon: clpE
Organism: Bacillus subtilis 168
Source: DBTBS 4.1

Genes; Synonyms; Direction; Genome position; function, COG ID and conserved groups, where given
clpE; ykvH; -; 1435628..1437727; COG0542O; clpE-STR
Operon evidence: Northern blotting (2.3 kb transcript)
Reference: Derre I, et al. (1999), Nguyen TT, et al. (2009)
Comments:
Binding factor
Regulation; Location; Absolute position; Binding seq.(cis-element); Experimental evidence
CtsR; Negative; -33:-9; 1437936..1437959; AAAGTCAAAGATAGTCAGAGTATA
Derre I, et al. (1999): GS FT
CtsR; Negative; -5:+20; 1437908..1437932; TTAATCAAAGTTGGTCAAACAAACC
Derre I, et al. (1999): GS FT
CtsR; Negative; +40:+63; 1437865..1437888; TTGGTCAAAGATAGTCAAATATTC
Derre I, et al. (1999): GS FT
CtsR; Negative; -5:+19; 1437790..1437813; ATAGTCAAAGAAGGTCAAACCCAA
Derre I, et al. (1999): GS FT
CtsR; Negative; +42:+66; 1437743..1437767; TTGGTCAAAGATGATCAAATTATTA
Derre I, et al. (1999): GS FT
SigA; Promoter; -39:+5; 1437923..1437966; AGACTTGAAAGTCAAAGATAGTCAGAGTATACTATTAATCAAAG
Derre I, et al. (1999): PE
SigA; Promoter; -38:+5; 1437804..1437846; TGGTTTGAATGCCGTTAAGTTTGCCGTATACTAATAGTCAAAG
Derre I, et al. (1999): PE
Terminator sequence; Absolute position; Position from stop codon; Free energy [kcal/mol]
Downstream of
AATCAGCGGTTTCCTTTTAGGAAGCCGCTTTTTTTTATACTTT >>>>>>>>>> <<<<<<<<<<
clpE
